DTTP biosynthesis in Teredinibacter turnerae (strain ATCC 39867 / T7901)

Class: Pyrimidine metabolism

Member: Thymidylate synthase, gene thyA (TERTU_0365), UniProt C5BMA3, EC 2.1.1.45
  dUMP + (6R)-5,10-methylene-5,6,7,8-tetrahydrofolate = 7,8-dihydrofolate + dTMP [RHEA:12104]
  Location: Cytoplasm
  Evidence for the pathway: by sequence model
